Relations of Homo sapiens ERO1A in Comparative Toxicogenomics Database, through Pathway Commons
This database curates links between chemicals and genes. Its gene-to-gene pairs are inferred by rule, often only because both genes are linked to the same chemical, so the cited papers may not show a direct effect.

ERO1A has its expression controlled by INS [PMID 28628672]; NOG [PMID 27188386].
ERO1A has its state changed by OGA.
ERO1A is affected by 17beta-hydroxy-5alpha-androstan-3-one [PMID 29581250]; 2,4-dibromophenyl 2,4,6-tribromophenyl ether [PMID 31675489]; 2-palmitoylglycerol [PMID 37199045]; 3-isobutyl-1-methyl-7H-xanthine [PMID 28628672]; 4,4'-sulfonyldiphenol [PMID 28628672]; Arsenic [PMID 32525701]; BKM120 [PMID 36139627]; Gold [PMID 29705079]; Lactic Acid [PMID 30851411]; N(alpha)-methyl-L-tryptophan [PMID 31054353]; Resveratrol [PMID 23557933]; adefovir pivoxil [PMID 25596134]; all-trans-retinoic acid [PMID 33167477]; aristolochic acid A [PMID 33212167]; arsenite(3-) [PMID 35964836, 37659621]; benzene-1,2,4-triol [PMID 17572062]; benzo[a]pyrene diol epoxide I [PMID 20382639]; bis(2-ethylhexyl) phthalate [PMID 31163220]; bisphenol A [PMID 30903817, 31675489]; cadmium dichloride [PMID 25596134]; calcitriol [PMID 21592394]; chloroacetaldehyde [PMID 25596134]; cidofovir anhydrous [PMID 25596134]; cobalt dichloride [PMID 19320972, 19376846, 24386269]; cyclosporin A [PMID 20106945, 21163907, 23830897, 23958496, 25596134, 27989131].
ERO1A is affected by decabromodiphenyl ether [PMID 31675489]; deguelin [PMID 33512557]; desferrioxamine B [PMID 12752442]; dexamethasone [PMID 28628672]; dioxygen [PMID 12752442, 20880076, 25596134, 26516004]; diuron [PMID 35967413]; dorsomorphin [PMID 27188386]; doxorubicin [PMID 29803840]; enzyme inhibitor [PMID 23301498]; ethanol [PMID 23378141]; ethyl methanesulfonate [PMID 23649840]; fenpyroximate [PMID 33512557]; folic acid [PMID 23378141]; formaldehyde [PMID 23649840]; homocysteine [PMID 22964297]; ifosfamide [PMID 25596134]; indometacin [PMID 28628672]; ivermectin [PMID 32959892]; lead(0) [PMID 28903495]; methyl methanesulfonate [PMID 23649840]; ochratoxin A [PMID 30559759]; paracetamol [PMID 21420995]; picoxystrobin [PMID 33512557]; rotenone [PMID 19304788, 33512557]; sotorasib [PMID 36139627].
ERO1A is affected by sunitinib [PMID 31533062]; tebufenpyrad [PMID 33512557]; temozolomide [PMID 31758290]; testosterone [PMID 21592394]; tetrathiomolybdate(2-) [PMID 37290678]; thapsigargin [PMID 28315715, 35964836]; thifluzamide [PMID 33512557]; trametinib [PMID 36139627]; trichostatin A [PMID 24935251]; valproic acid [PMID 23179753, 24383497, 24935251, 25979313, 26272509, 27188386 and 2 more]; zoledronic acid [PMID 24714768, 25596134].